Landscape of PDK1 in Breast Cancer
The Landscape of PDK1 in Breast Cancer. Na Wang, et al. Cancers (Basel). 2022 Feb;14(3):811. PMC8834120, F3

The classical PIP3/AKT-dependent manner of PDK1 activation pathway in BC. Elevated PIP3 induced by growth factors or hormones recruits PDK1 and AKT and simultaneously binds with them through their PH domains, which enhances the interaction between the two allosteric proteins, resulting in a conformational change in AKT and PDK1. This dynamic change makes AKT more prone to phosphorylation at the site Thr308 by PDK1, which is modulated by the rictor–mTOR complex (mTORC2) via phosphorylating AKT on Ser473 of the HM.

Candidate Homo sapiens genes, from OCR of the figure and alias matching: RHEB, BAD, TSC2, MDM2, SGK3, EGR1
